# GNAI1 (part 1 of 5)
Type: protein
Organism: Homo sapiens
Identifier: P63096
Protein name: Guanine nucleotide-binding protein G(i) subunit alpha-1

Curated causal relations that act on it:
- GPCR (protein family) up-regulates GNAI1.
  Evidence (PMID 23994464; Homo sapiens): Activation of those receptors triggers the dissociation of the GPCR-specific Gα subunit from the shared Gβγ dimer and concomitant activation of various signal transduction pathways by both G-protein fragments
- S1PR1 (Sphingosine 1-phosphate receptor 1) up-regulates GNAI1 (indirect).
  Evidence (PMID 9488656; Homo sapiens): Edg-1 is known to activate the mitogen-activated protein (map) kinase known as extracellular signal-regulated kinase 2 (erk-2) through pertussis toxin (ptx)sensitive giprotein
- ADORA1 (Adenosine receptor A1) up-regulates the activity of GNAI1 by binding.
  Evidence (PMID 31142646; Homo sapiens, HEK-293A cell; Subtype(s): G13; Source: Lambert; Cell line: HEK293 (Lambert); % of 1' G protein subtype (GproteinDb merged): 64%): Here, we directly assess coupling between 14 representative GPCRs and 16 Gα subunits, including one wild-type Gα subunit from each of the four families and 12 chimeras with exchanged C termini. We use a sensitive bioluminescence resonance energy transfer (BRET) assay that provides control over both ligand and nucleotide binding, and allows direct comparison across G protein families. We find that the Gs- and Gq-coupled receptors we studied are relatively promiscuous and always couple to some extent to Gi1 heterotrimers. In contrast, Gi-coupled receptors are more selective. Our results with Gα subunit chimeras show that the Gα C terminus is important for coupling selectivity, but no more so than the Gα subunit core.
  Evidence (PMID 31160049; Homo sapiens, HEK-293A cell; GPCR-Ga dataset): Here we systematically quantified ligand-induced interactions between 148 GPCRs and all 11 unique G alpha subunit C-termini. For each receptor, we probed chimeric G alpha subunit activation via a transforming growth factor-alpha (TGF alpha) shedding response in HEK293 cells lacking endogenous Gq/11- and G12/13- signaling.   We defined positive coupling if any member of the subfamily scored LogRAi ≥ -1 and negative coupling if all of the members scored LogRAi < -1 (Figure 3A-B). ROC analysis gives AUC = 0.78 (Figure S4A) when considering high-confidence known coupling data and suggested a threshold of LogRAi ≥ -1.0 for defining true couplings.   The score associated to this interaction has a LogRAi ≥ -1.0.
  Evidence (PMID 35302493; Homo sapiens, HEK-293A cell; Subtype(s): Gi1; Source: Bouvier, Lambert; Cell line: HEK293T (Bouvier); HEK293 (Lambert); % of 1' G protein subtype (GproteinDb merged): 95%): This study describes the development and validation of a genetically encoded ebBRET-based biosensor platform allowing live-cell mapping of GPCR-G protein coupling preferences covering 12 heterotrimeric G proteins. Profiling of 100 therapeutically relevant human GPCRs resulted in 1500 pathway-specific concentration-response curves and revealed a great diversity of coupling profiles ranging from exquisite selectivity to broad promiscuity.In our dataset, which is the first using unmodified GPCRs and Gα proteins (except for Gs), 29% of the receptors coupled to only one family, whereas others displayed more promiscuity by coupling to 2, 3, or 4 families (36%, 25%, and 10%, respectively).
- ADORA2A (Adenosine receptor A2a) up-regulates the activity of GNAI1 by binding.
  Evidence (PMID 31160049; Homo sapiens; GPCR-Ga dataset): Here we systematically quantified ligand-induced interactions between 148 GPCRs and all 11 unique G alpha subunit C-termini. For each receptor, we probed chimeric G alpha subunit activation via a transforming growth factor-alpha (TGF alpha) shedding response in HEK293 cells lacking endogenous Gq/11- and G12/13- signaling.   We defined positive coupling if any member of the subfamily scored LogRAi ≥ -1 and negative coupling if all of the members scored LogRAi < -1 (Figure 3A-B). ROC analysis gives AUC = 0.78 (Figure S4A) when considering high-confidence known coupling data and suggested a threshold of LogRAi ≥ -1.0 for defining true couplings.   The score associated to this interaction has a LogRAi ≥ -1.0.
- ADORA2B (Adenosine receptor A2b) up-regulates the activity of GNAI1 by binding.
  Evidence (PMID 31160049; Homo sapiens, HEK-293A cell; GPCR-Ga dataset): Here we systematically quantified ligand-induced interactions between 148 GPCRs and all 11 unique G alpha subunit C-termini. For each receptor, we probed chimeric G alpha subunit activation via a transforming growth factor-alpha (TGF alpha) shedding response in HEK293 cells lacking endogenous Gq/11- and G12/13- signaling.   We defined positive coupling if any member of the subfamily scored LogRAi ≥ -1 and negative coupling if all of the members scored LogRAi < -1 (Figure 3A-B). ROC analysis gives AUC = 0.78 (Figure S4A) when considering high-confidence known coupling data and suggested a threshold of LogRAi ≥ -1.0 for defining true couplings.   The score associated to this interaction has a LogRAi ≥ -1.0.
- ADORA3 (Adenosine receptor A3) up-regulates the activity of GNAI1 by binding.
  Evidence (PMID 31160049; Homo sapiens, HEK-293A cell; GPCR-Ga dataset): Here we systematically quantified ligand-induced interactions between 148 GPCRs and all 11 unique G alpha subunit C-termini. For each receptor, we probed chimeric G alpha subunit activation via a transforming growth factor-alpha (TGF alpha) shedding response in HEK293 cells lacking endogenous Gq/11- and G12/13- signaling.   We defined positive coupling if any member of the subfamily scored LogRAi ≥ -1 and negative coupling if all of the members scored LogRAi < -1 (Figure 3A-B). ROC analysis gives AUC = 0.78 (Figure S4A) when considering high-confidence known coupling data and suggested a threshold of LogRAi ≥ -1.0 for defining true couplings.   The score associated to this interaction has a LogRAi ≥ -1.0.
  Evidence (PMID 35302493; Homo sapiens, HEK-293A cell; Subtype(s): Gi1; Source: Bouvier; Cell line: HEK293T (Bouvier); % of 1' G protein subtype (GproteinDb merged): 94%): This study describes the development and validation of a genetically encoded ebBRET-based biosensor platform allowing live-cell mapping of GPCR-G protein coupling preferences covering 12 heterotrimeric G proteins. Profiling of 100 therapeutically relevant human GPCRs resulted in 1500 pathway-specific concentration-response curves and revealed a great diversity of coupling profiles ranging from exquisite selectivity to broad promiscuity.In our dataset, which is the first using unmodified GPCRs and Gα proteins (except for Gs), 29% of the receptors coupled to only one family, whereas others displayed more promiscuity by coupling to 2, 3, or 4 families (36%, 25%, and 10%, respectively).
- ADRA2A (Alpha-2A adrenergic receptor) up-regulates the activity of GNAI1 by binding.
  Evidence (PMID 31160049; Homo sapiens; GPCR-Ga dataset): Here we systematically quantified ligand-induced interactions between 148 GPCRs and all 11 unique G alpha subunit C-termini. For each receptor, we probed chimeric G alpha subunit activation via a transforming growth factor-alpha (TGF alpha) shedding response in HEK293 cells lacking endogenous Gq/11- and G12/13- signaling.   We defined positive coupling if any member of the subfamily scored LogRAi ≥ -1 and negative coupling if all of the members scored LogRAi < -1 (Figure 3A-B). ROC analysis gives AUC = 0.78 (Figure S4A) when considering high-confidence known coupling data and suggested a threshold of LogRAi ≥ -1.0 for defining true couplings.   The score associated to this interaction has a LogRAi ≥ -1.0.
  Evidence (PMID 31142646; Homo sapiens, HEK-293A cell; Subtype(s): G12; Source: Lambert; Cell line: HEK293 (Lambert); % of 1' G protein subtype (GproteinDb merged): 100%): Here, we directly assess coupling between 14 representative GPCRs and 16 Gα subunits, including one wild-type Gα subunit from each of the four families and 12 chimeras with exchanged C termini. We use a sensitive bioluminescence resonance energy transfer (BRET) assay that provides control over both ligand and nucleotide binding, and allows direct comparison across G protein families. We find that the Gs- and Gq-coupled receptors we studied are relatively promiscuous and always couple to some extent to Gi1 heterotrimers. In contrast, Gi-coupled receptors are more selective. Our results with Gα subunit chimeras show that the Gα C terminus is important for coupling selectivity, but no more so than the Gα subunit core.
  Evidence (PMID 35302493; Homo sapiens, HEK-293A cell; Subtype(s): Gi1; Source: Bouvier, Lambert; Cell line: HEK293T (Bouvier); HEK293 (Lambert); % of 1' G protein subtype (GproteinDb merged): 98%): This study describes the development and validation of a genetically encoded ebBRET-based biosensor platform allowing live-cell mapping of GPCR-G protein coupling preferences covering 12 heterotrimeric G proteins. Profiling of 100 therapeutically relevant human GPCRs resulted in 1500 pathway-specific concentration-response curves and revealed a great diversity of coupling profiles ranging from exquisite selectivity to broad promiscuity.In our dataset, which is the first using unmodified GPCRs and Gα proteins (except for Gs), 29% of the receptors coupled to only one family, whereas others displayed more promiscuity by coupling to 2, 3, or 4 families (36%, 25%, and 10%, respectively).
- ADRA2B (Alpha-2B adrenergic receptor) up-regulates the activity of GNAI1 by binding.
  Evidence (PMID 35302493; Homo sapiens, HEK-293A cell; Subtype(s): Gi1; Source: Bouvier; Cell line: HEK293T (Bouvier); % of 1' G protein subtype (GproteinDb merged): 92%): This study describes the development and validation of a genetically encoded ebBRET-based biosensor platform allowing live-cell mapping of GPCR-G protein coupling preferences covering 12 heterotrimeric G proteins. Profiling of 100 therapeutically relevant human GPCRs resulted in 1500 pathway-specific concentration-response curves and revealed a great diversity of coupling profiles ranging from exquisite selectivity to broad promiscuity.In our dataset, which is the first using unmodified GPCRs and Gα proteins (except for Gs), 29% of the receptors coupled to only one family, whereas others displayed more promiscuity by coupling to 2, 3, or 4 families (36%, 25%, and 10%, respectively).
  Evidence (PMID 31160049; Homo sapiens, HEK-293A cell; GPCR-Ga dataset): Here we systematically quantified ligand-induced interactions between 148 GPCRs and all 11 unique G alpha subunit C-termini. For each receptor, we probed chimeric G alpha subunit activation via a transforming growth factor-alpha (TGF alpha) shedding response in HEK293 cells lacking endogenous Gq/11- and G12/13- signaling.   We defined positive coupling if any member of the subfamily scored LogRAi ≥ -1 and negative coupling if all of the members scored LogRAi < -1 (Figure 3A-B). ROC analysis gives AUC = 0.78 (Figure S4A) when considering high-confidence known coupling data and suggested a threshold of LogRAi ≥ -1.0 for defining true couplings.   The score associated to this interaction has a LogRAi ≥ -1.0.
- ADRA2C (Alpha-2C adrenergic receptor) up-regulates the activity of GNAI1 by binding.
  Evidence (PMID 31160049; Homo sapiens, HEK-293A cell; GPCR-Ga dataset): Here we systematically quantified ligand-induced interactions between 148 GPCRs and all 11 unique G alpha subunit C-termini. For each receptor, we probed chimeric G alpha subunit activation via a transforming growth factor-alpha (TGF alpha) shedding response in HEK293 cells lacking endogenous Gq/11- and G12/13- signaling.   We defined positive coupling if any member of the subfamily scored LogRAi ≥ -1 and negative coupling if all of the members scored LogRAi < -1 (Figure 3A-B). ROC analysis gives AUC = 0.78 (Figure S4A) when considering high-confidence known coupling data and suggested a threshold of LogRAi ≥ -1.0 for defining true couplings.   The score associated to this interaction has a LogRAi ≥ -1.0.
  Evidence (PMID 35302493; Homo sapiens, HEK-293A cell; Subtype(s): Gi1; Source: Bouvier; Cell line: HEK293T (Bouvier); % of 1' G protein subtype (GproteinDb merged): 90%): This study describes the development and validation of a genetically encoded ebBRET-based biosensor platform allowing live-cell mapping of GPCR-G protein coupling preferences covering 12 heterotrimeric G proteins. Profiling of 100 therapeutically relevant human GPCRs resulted in 1500 pathway-specific concentration-response curves and revealed a great diversity of coupling profiles ranging from exquisite selectivity to broad promiscuity.In our dataset, which is the first using unmodified GPCRs and Gα proteins (except for Gs), 29% of the receptors coupled to only one family, whereas others displayed more promiscuity by coupling to 2, 3, or 4 families (36%, 25%, and 10%, respectively).
- ADRB2 (Beta-2 adrenergic receptor) up-regulates the activity of GNAI1 by binding.
  Evidence (PMID 31142646; Homo sapiens, HEK-293A cell; Subtype(s): G12; Source: Lambert; Cell line: HEK293 (Lambert); % of 1' G protein subtype (GproteinDb merged): 52%): Here, we directly assess coupling between 14 representative GPCRs and 16 Gα subunits, including one wild-type Gα subunit from each of the four families and 12 chimeras with exchanged C termini. We use a sensitive bioluminescence resonance energy transfer (BRET) assay that provides control over both ligand and nucleotide binding, and allows direct comparison across G protein families. We find that the Gs- and Gq-coupled receptors we studied are relatively promiscuous and always couple to some extent to Gi1 heterotrimers. In contrast, Gi-coupled receptors are more selective. Our results with Gα subunit chimeras show that the Gα C terminus is important for coupling selectivity, but no more so than the Gα subunit core.
- AGTR1 (Type-1 angiotensin II receptor) up-regulates the activity of GNAI1 by binding.
  Evidence (PMID 31142646; Homo sapiens, HEK-293A cell; Subtype(s): GsL; Source: Lambert; Cell line: HEK293 (Lambert); % of 1' G protein subtype (GproteinDb merged): 18%): Here, we directly assess coupling between 14 representative GPCRs and 16 Gα subunits, including one wild-type Gα subunit from each of the four families and 12 chimeras with exchanged C termini. We use a sensitive bioluminescence resonance energy transfer (BRET) assay that provides control over both ligand and nucleotide binding, and allows direct comparison across G protein families. We find that the Gs- and Gq-coupled receptors we studied are relatively promiscuous and always couple to some extent to Gi1 heterotrimers. In contrast, Gi-coupled receptors are more selective. Our results with Gα subunit chimeras show that the Gα C terminus is important for coupling selectivity, but no more so than the Gα subunit core.
  Evidence (PMID 35302493; Homo sapiens, HEK-293A cell; Subtype(s): Gi1; Source: Bouvier, Lambert; Cell line: HEK293T (Bouvier); HEK293 (Lambert); % of 1' G protein subtype (GproteinDb merged): 45%): This study describes the development and validation of a genetically encoded ebBRET-based biosensor platform allowing live-cell mapping of GPCR-G protein coupling preferences covering 12 heterotrimeric G proteins. Profiling of 100 therapeutically relevant human GPCRs resulted in 1500 pathway-specific concentration-response curves and revealed a great diversity of coupling profiles ranging from exquisite selectivity to broad promiscuity.In our dataset, which is the first using unmodified GPCRs and Gα proteins (except for Gs), 29% of the receptors coupled to only one family, whereas others displayed more promiscuity by coupling to 2, 3, or 4 families (36%, 25%, and 10%, respectively).
  Evidence (PMID 31160049; Homo sapiens, HEK-293A cell; GPCR-Ga dataset): Here we systematically quantified ligand-induced interactions between 148 GPCRs and all 11 unique G alpha subunit C-termini. For each receptor, we probed chimeric G alpha subunit activation via a transforming growth factor-alpha (TGF alpha) shedding response in HEK293 cells lacking endogenous Gq/11- and G12/13- signaling.   We defined positive coupling if any member of the subfamily scored LogRAi ≥ -1 and negative coupling if all of the members scored LogRAi < -1 (Figure 3A-B). ROC analysis gives AUC = 0.78 (Figure S4A) when considering high-confidence known coupling data and suggested a threshold of LogRAi ≥ -1.0 for defining true couplings.   The score associated to this interaction has a LogRAi ≥ -1.0.
- APLNR (Apelin receptor) up-regulates the activity of GNAI1 by binding.
  Evidence (PMID 31160049; Homo sapiens, HEK-293A cell; GPCR-Ga dataset): Here we systematically quantified ligand-induced interactions between 148 GPCRs and all 11 unique G alpha subunit C-termini. For each receptor, we probed chimeric G alpha subunit activation via a transforming growth factor-alpha (TGF alpha) shedding response in HEK293 cells lacking endogenous Gq/11- and G12/13- signaling.   We defined positive coupling if any member of the subfamily scored LogRAi ≥ -1 and negative coupling if all of the members scored LogRAi < -1 (Figure 3A-B). ROC analysis gives AUC = 0.78 (Figure S4A) when considering high-confidence known coupling data and suggested a threshold of LogRAi ≥ -1.0 for defining true couplings.   The score associated to this interaction has a LogRAi ≥ -1.0.
  Evidence (PMID 35302493; Homo sapiens, HEK-293A cell; Subtype(s): Gi1; Source: Bouvier; Cell line: HEK293T (Bouvier); % of 1' G protein subtype (GproteinDb merged): 100%): This study describes the development and validation of a genetically encoded ebBRET-based biosensor platform allowing live-cell mapping of GPCR-G protein coupling preferences covering 12 heterotrimeric G proteins. Profiling of 100 therapeutically relevant human GPCRs resulted in 1500 pathway-specific concentration-response curves and revealed a great diversity of coupling profiles ranging from exquisite selectivity to broad promiscuity.In our dataset, which is the first using unmodified GPCRs and Gα proteins (except for Gs), 29% of the receptors coupled to only one family, whereas others displayed more promiscuity by coupling to 2, 3, or 4 families (36%, 25%, and 10%, respectively).
- AVPR1A (Vasopressin V1a receptor) up-regulates the activity of GNAI1 by binding.
  Evidence (PMID 35302493; Homo sapiens, HEK-293A cell; Subtype(s): Gi1; Source: Bouvier; Cell line: HEK293T (Bouvier); % of 1' G protein subtype (GproteinDb merged): 78%): This study describes the development and validation of a genetically encoded ebBRET-based biosensor platform allowing live-cell mapping of GPCR-G protein coupling preferences covering 12 heterotrimeric G proteins. Profiling of 100 therapeutically relevant human GPCRs resulted in 1500 pathway-specific concentration-response curves and revealed a great diversity of coupling profiles ranging from exquisite selectivity to broad promiscuity.In our dataset, which is the first using unmodified GPCRs and Gα proteins (except for Gs), 29% of the receptors coupled to only one family, whereas others displayed more promiscuity by coupling to 2, 3, or 4 families (36%, 25%, and 10%, respectively).
- AVPR1B (Vasopressin V1b receptor) up-regulates the activity of GNAI1 by binding.
  Evidence (PMID 31160049; Homo sapiens, HEK-293A cell; GPCR-Ga dataset): Here we systematically quantified ligand-induced interactions between 148 GPCRs and all 11 unique G alpha subunit C-termini. For each receptor, we probed chimeric G alpha subunit activation via a transforming growth factor-alpha (TGF alpha) shedding response in HEK293 cells lacking endogenous Gq/11- and G12/13- signaling.   We defined positive coupling if any member of the subfamily scored LogRAi ≥ -1 and negative coupling if all of the members scored LogRAi < -1 (Figure 3A-B). ROC analysis gives AUC = 0.78 (Figure S4A) when considering high-confidence known coupling data and suggested a threshold of LogRAi ≥ -1.0 for defining true couplings.   The score associated to this interaction has a LogRAi ≥ -1.0.
- AVPR2 (Vasopressin V2 receptor) up-regulates the activity of GNAI1 by binding.
  Evidence (PMID 31142646; Homo sapiens, HEK-293A cell; Subtype(s): Gi1; Source: Lambert; Cell line: HEK293 (Lambert); % of 1' G protein subtype (GproteinDb merged): 24%): Here, we directly assess coupling between 14 representative GPCRs and 16 Gα subunits, including one wild-type Gα subunit from each of the four families and 12 chimeras with exchanged C termini. We use a sensitive bioluminescence resonance energy transfer (BRET) assay that provides control over both ligand and nucleotide binding, and allows direct comparison across G protein families. We find that the Gs- and Gq-coupled receptors we studied are relatively promiscuous and always couple to some extent to Gi1 heterotrimers. In contrast, Gi-coupled receptors are more selective. Our results with Gα subunit chimeras show that the Gα C terminus is important for coupling selectivity, but no more so than the Gα subunit core.
- BDKRB1 (B1 bradykinin receptor) up-regulates the activity of GNAI1 by binding.
  Evidence (PMID 35302493; Homo sapiens, HEK-293A cell; Subtype(s): Gi1; Source: Bouvier; Cell line: HEK293T (Bouvier); % of 1' G protein subtype (GproteinDb merged): 88%): This study describes the development and validation of a genetically encoded ebBRET-based biosensor platform allowing live-cell mapping of GPCR-G protein coupling preferences covering 12 heterotrimeric G proteins. Profiling of 100 therapeutically relevant human GPCRs resulted in 1500 pathway-specific concentration-response curves and revealed a great diversity of coupling profiles ranging from exquisite selectivity to broad promiscuity.In our dataset, which is the first using unmodified GPCRs and Gα proteins (except for Gs), 29% of the receptors coupled to only one family, whereas others displayed more promiscuity by coupling to 2, 3, or 4 families (36%, 25%, and 10%, respectively).
  Evidence (PMID 31160049; Homo sapiens, HEK-293A cell; GPCR-Ga dataset): Here we systematically quantified ligand-induced interactions between 148 GPCRs and all 11 unique G alpha subunit C-termini. For each receptor, we probed chimeric G alpha subunit activation via a transforming growth factor-alpha (TGF alpha) shedding response in HEK293 cells lacking endogenous Gq/11- and G12/13- signaling.   We defined positive coupling if any member of the subfamily scored LogRAi ≥ -1 and negative coupling if all of the members scored LogRAi < -1 (Figure 3A-B). ROC analysis gives AUC = 0.78 (Figure S4A) when considering high-confidence known coupling data and suggested a threshold of LogRAi ≥ -1.0 for defining true couplings.   The score associated to this interaction has a LogRAi ≥ -1.0.
- BDKRB2 (B2 bradykinin receptor) up-regulates the activity of GNAI1 by binding.
  Evidence (PMID 31160049; Homo sapiens, HEK-293A cell; GPCR-Ga dataset): Here we systematically quantified ligand-induced interactions between 148 GPCRs and all 11 unique G alpha subunit C-termini. For each receptor, we probed chimeric G alpha subunit activation via a transforming growth factor-alpha (TGF alpha) shedding response in HEK293 cells lacking endogenous Gq/11- and G12/13- signaling.   We defined positive coupling if any member of the subfamily scored LogRAi ≥ -1 and negative coupling if all of the members scored LogRAi < -1 (Figure 3A-B). ROC analysis gives AUC = 0.78 (Figure S4A) when considering high-confidence known coupling data and suggested a threshold of LogRAi ≥ -1.0 for defining true couplings.   The score associated to this interaction has a LogRAi ≥ -1.0.
  Evidence (PMID 35302493; Homo sapiens, HEK-293A cell; Subtype(s): Gi1; Source: Bouvier; Cell line: HEK293T (Bouvier); % of 1' G protein subtype (GproteinDb merged): 83%): This study describes the development and validation of a genetically encoded ebBRET-based biosensor platform allowing live-cell mapping of GPCR-G protein coupling preferences covering 12 heterotrimeric G proteins. Profiling of 100 therapeutically relevant human GPCRs resulted in 1500 pathway-specific concentration-response curves and revealed a great diversity of coupling profiles ranging from exquisite selectivity to broad promiscuity.In our dataset, which is the first using unmodified GPCRs and Gα proteins (except for Gs), 29% of the receptors coupled to only one family, whereas others displayed more promiscuity by coupling to 2, 3, or 4 families (36%, 25%, and 10%, respectively).
- C5AR1 (C5a anaphylatoxin chemotactic receptor 1) up-regulates the activity of GNAI1 by binding.
  Evidence (PMID 35302493; Homo sapiens, HEK-293A cell; Subtype(s): Gi1; Source: Bouvier, Lambert; Cell line: HEK293T (Bouvier); HEK293 (Lambert); % of 1' G protein subtype (GproteinDb merged): 99%): This study describes the development and validation of a genetically encoded ebBRET-based biosensor platform allowing live-cell mapping of GPCR-G protein coupling preferences covering 12 heterotrimeric G proteins. Profiling of 100 therapeutically relevant human GPCRs resulted in 1500 pathway-specific concentration-response curves and revealed a great diversity of coupling profiles ranging from exquisite selectivity to broad promiscuity.In our dataset, which is the first using unmodified GPCRs and Gα proteins (except for Gs), 29% of the receptors coupled to only one family, whereas others displayed more promiscuity by coupling to 2, 3, or 4 families (36%, 25%, and 10%, respectively).
- CALCR (Calcitonin receptor) up-regulates the activity of GNAI1 by binding.
  Evidence (PMID 35302493; Homo sapiens, HEK-293A cell; Subtype(s): Gi1; Source: Bouvier; Cell line: HEK293T (Bouvier); % of 1' G protein subtype (GproteinDb merged): 68%): This study describes the development and validation of a genetically encoded ebBRET-based biosensor platform allowing live-cell mapping of GPCR-G protein coupling preferences covering 12 heterotrimeric G proteins. Profiling of 100 therapeutically relevant human GPCRs resulted in 1500 pathway-specific concentration-response curves and revealed a great diversity of coupling profiles ranging from exquisite selectivity to broad promiscuity.In our dataset, which is the first using unmodified GPCRs and Gα proteins (except for Gs), 29% of the receptors coupled to only one family, whereas others displayed more promiscuity by coupling to 2, 3, or 4 families (36%, 25%, and 10%, respectively).
- CCKAR (Cholecystokinin receptor type A) up-regulates the activity of GNAI1 by binding.
  Evidence (PMID 31160049; Homo sapiens, HEK-293A cell; GPCR-Ga dataset): Here we systematically quantified ligand-induced interactions between 148 GPCRs and all 11 unique G alpha subunit C-termini. For each receptor, we probed chimeric G alpha subunit activation via a transforming growth factor-alpha (TGF alpha) shedding response in HEK293 cells lacking endogenous Gq/11- and G12/13- signaling.   We defined positive coupling if any member of the subfamily scored LogRAi ≥ -1 and negative coupling if all of the members scored LogRAi < -1 (Figure 3A-B). ROC analysis gives AUC = 0.78 (Figure S4A) when considering high-confidence known coupling data and suggested a threshold of LogRAi ≥ -1.0 for defining true couplings.   The score associated to this interaction has a LogRAi ≥ -1.0.
  Evidence (PMID 35302493; Homo sapiens, HEK-293A cell; Subtype(s): Gi1; Source: Bouvier; Cell line: HEK293T (Bouvier); % of 1' G protein subtype (GproteinDb merged): 87%): This study describes the development and validation of a genetically encoded ebBRET-based biosensor platform allowing live-cell mapping of GPCR-G protein coupling preferences covering 12 heterotrimeric G proteins. Profiling of 100 therapeutically relevant human GPCRs resulted in 1500 pathway-specific concentration-response curves and revealed a great diversity of coupling profiles ranging from exquisite selectivity to broad promiscuity.In our dataset, which is the first using unmodified GPCRs and Gα proteins (except for Gs), 29% of the receptors coupled to only one family, whereas others displayed more promiscuity by coupling to 2, 3, or 4 families (36%, 25%, and 10%, respectively).
- CCKBR (Gastrin/cholecystokinin type B receptor) up-regulates the activity of GNAI1 by binding.
  Evidence (PMID 31160049; Homo sapiens, HEK-293A cell; GPCR-Ga dataset): Here we systematically quantified ligand-induced interactions between 148 GPCRs and all 11 unique G alpha subunit C-termini. For each receptor, we probed chimeric G alpha subunit activation via a transforming growth factor-alpha (TGF alpha) shedding response in HEK293 cells lacking endogenous Gq/11- and G12/13- signaling.   We defined positive coupling if any member of the subfamily scored LogRAi ≥ -1 and negative coupling if all of the members scored LogRAi < -1 (Figure 3A-B). ROC analysis gives AUC = 0.78 (Figure S4A) when considering high-confidence known coupling data and suggested a threshold of LogRAi ≥ -1.0 for defining true couplings.   The score associated to this interaction has a LogRAi ≥ -1.0.
- CCR5 (C-C chemokine receptor type 5) up-regulates the activity of GNAI1 by binding.
  Evidence (PMID 35302493; Homo sapiens, HEK-293A cell; Subtype(s): Gi1; Source: Bouvier; Cell line: HEK293T (Bouvier); % of 1' G protein subtype (GproteinDb merged): 98%): This study describes the development and validation of a genetically encoded ebBRET-based biosensor platform allowing live-cell mapping of GPCR-G protein coupling preferences covering 12 heterotrimeric G proteins. Profiling of 100 therapeutically relevant human GPCRs resulted in 1500 pathway-specific concentration-response curves and revealed a great diversity of coupling profiles ranging from exquisite selectivity to broad promiscuity.In our dataset, which is the first using unmodified GPCRs and Gα proteins (except for Gs), 29% of the receptors coupled to only one family, whereas others displayed more promiscuity by coupling to 2, 3, or 4 families (36%, 25%, and 10%, respectively).
- CCR6 (C-C chemokine receptor type 6) up-regulates the activity of GNAI1 by binding.
  Evidence (PMID 35302493; Homo sapiens, HEK-293A cell; Subtype(s): Gi1; Source: Bouvier; Cell line: HEK293T (Bouvier); % of 1' G protein subtype (GproteinDb merged): 86%): This study describes the development and validation of a genetically encoded ebBRET-based biosensor platform allowing live-cell mapping of GPCR-G protein coupling preferences covering 12 heterotrimeric G proteins. Profiling of 100 therapeutically relevant human GPCRs resulted in 1500 pathway-specific concentration-response curves and revealed a great diversity of coupling profiles ranging from exquisite selectivity to broad promiscuity.In our dataset, which is the first using unmodified GPCRs and Gα proteins (except for Gs), 29% of the receptors coupled to only one family, whereas others displayed more promiscuity by coupling to 2, 3, or 4 families (36%, 25%, and 10%, respectively).
- CHRM1 (Muscarinic acetylcholine receptor M1) up-regulates the activity of GNAI1 by binding.
  Evidence (PMID 31160049; Homo sapiens; GPCR-Ga dataset): Here we systematically quantified ligand-induced interactions between 148 GPCRs and all 11 unique G alpha subunit C-termini. For each receptor, we probed chimeric G alpha subunit activation via a transforming growth factor-alpha (TGF alpha) shedding response in HEK293 cells lacking endogenous Gq/11- and G12/13- signaling.   We defined positive coupling if any member of the subfamily scored LogRAi ≥ -1 and negative coupling if all of the members scored LogRAi < -1 (Figure 3A-B). ROC analysis gives AUC = 0.78 (Figure S4A) when considering high-confidence known coupling data and suggested a threshold of LogRAi ≥ -1.0 for defining true couplings.   The score associated to this interaction has a LogRAi ≥ -1.0.
  Evidence (PMID 35302493; Homo sapiens, HEK-293A cell; Subtype(s): Gi1; Source: Bouvier; Cell line: HEK293T (Bouvier); % of 1' G protein subtype (GproteinDb merged): 64%): This study describes the development and validation of a genetically encoded ebBRET-based biosensor platform allowing live-cell mapping of GPCR-G protein coupling preferences covering 12 heterotrimeric G proteins. Profiling of 100 therapeutically relevant human GPCRs resulted in 1500 pathway-specific concentration-response curves and revealed a great diversity of coupling profiles ranging from exquisite selectivity to broad promiscuity.In our dataset, which is the first using unmodified GPCRs and Gα proteins (except for Gs), 29% of the receptors coupled to only one family, whereas others displayed more promiscuity by coupling to 2, 3, or 4 families (36%, 25%, and 10%, respectively).
- CHRM2 (Muscarinic acetylcholine receptor M2) up-regulates the activity of GNAI1 by binding.
  Evidence (PMID 35302493; Homo sapiens, HEK-293A cell; Subtype(s): Gi1; Source: Bouvier; Cell line: HEK293T (Bouvier); % of 1' G protein subtype (GproteinDb merged): 92%): This study describes the development and validation of a genetically encoded ebBRET-based biosensor platform allowing live-cell mapping of GPCR-G protein coupling preferences covering 12 heterotrimeric G proteins. Profiling of 100 therapeutically relevant human GPCRs resulted in 1500 pathway-specific concentration-response curves and revealed a great diversity of coupling profiles ranging from exquisite selectivity to broad promiscuity.In our dataset, which is the first using unmodified GPCRs and Gα proteins (except for Gs), 29% of the receptors coupled to only one family, whereas others displayed more promiscuity by coupling to 2, 3, or 4 families (36%, 25%, and 10%, respectively).
  Evidence (PMID 31160049; Homo sapiens, HEK-293A cell; GPCR-Ga dataset): Here we systematically quantified ligand-induced interactions between 148 GPCRs and all 11 unique G alpha subunit C-termini. For each receptor, we probed chimeric G alpha subunit activation via a transforming growth factor-alpha (TGF alpha) shedding response in HEK293 cells lacking endogenous Gq/11- and G12/13- signaling.   We defined positive coupling if any member of the subfamily scored LogRAi ≥ -1 and negative coupling if all of the members scored LogRAi < -1 (Figure 3A-B). ROC analysis gives AUC = 0.78 (Figure S4A) when considering high-confidence known coupling data and suggested a threshold of LogRAi ≥ -1.0 for defining true couplings.   The score associated to this interaction has a LogRAi ≥ -1.0.
- CHRM3 (Muscarinic acetylcholine receptor M3) up-regulates the activity of GNAI1 by binding.
  Evidence (PMID 35302493; Homo sapiens, HEK-293A cell; Subtype(s): Gi1; Source: Bouvier, Lambert; Cell line: HEK293T (Bouvier); HEK293 (Lambert); % of 1' G protein subtype (GproteinDb merged): 46%): This study describes the development and validation of a genetically encoded ebBRET-based biosensor platform allowing live-cell mapping of GPCR-G protein coupling preferences covering 12 heterotrimeric G proteins. Profiling of 100 therapeutically relevant human GPCRs resulted in 1500 pathway-specific concentration-response curves and revealed a great diversity of coupling profiles ranging from exquisite selectivity to broad promiscuity.In our dataset, which is the first using unmodified GPCRs and Gα proteins (except for Gs), 29% of the receptors coupled to only one family, whereas others displayed more promiscuity by coupling to 2, 3, or 4 families (36%, 25%, and 10%, respectively).
  Evidence (PMID 31142646; Homo sapiens, HEK-293A cell; Subtype(s): G12; Source: Lambert; Cell line: HEK293 (Lambert); % of 1' G protein subtype (GproteinDb merged): 50%): Here, we directly assess coupling between 14 representative GPCRs and 16 Gα subunits, including one wild-type Gα subunit from each of the four families and 12 chimeras with exchanged C termini. We use a sensitive bioluminescence resonance energy transfer (BRET) assay that provides control over both ligand and nucleotide binding, and allows direct comparison across G protein families. We find that the Gs- and Gq-coupled receptors we studied are relatively promiscuous and always couple to some extent to Gi1 heterotrimers. In contrast, Gi-coupled receptors are more selective. Our results with Gα subunit chimeras show that the Gα C terminus is important for coupling selectivity, but no more so than the Gα subunit core.
  Evidence (PMID 31160049; Homo sapiens, HEK-293A cell; GPCR-Ga dataset): Here we systematically quantified ligand-induced interactions between 148 GPCRs and all 11 unique G alpha subunit C-termini. For each receptor, we probed chimeric G alpha subunit activation via a transforming growth factor-alpha (TGF alpha) shedding response in HEK293 cells lacking endogenous Gq/11- and G12/13- signaling.   We defined positive coupling if any member of the subfamily scored LogRAi ≥ -1 and negative coupling if all of the members scored LogRAi < -1 (Figure 3A-B). ROC analysis gives AUC = 0.78 (Figure S4A) when considering high-confidence known coupling data and suggested a threshold of LogRAi ≥ -1.0 for defining true couplings.   The score associated to this interaction has a LogRAi ≥ -1.0.
- CHRM4 (Muscarinic acetylcholine receptor M4) up-regulates the activity of GNAI1 by binding.
  Evidence (PMID 31160049; Homo sapiens, HEK-293A cell; GPCR-Ga dataset): Here we systematically quantified ligand-induced interactions between 148 GPCRs and all 11 unique G alpha subunit C-termini. For each receptor, we probed chimeric G alpha subunit activation via a transforming growth factor-alpha (TGF alpha) shedding response in HEK293 cells lacking endogenous Gq/11- and G12/13- signaling.   We defined positive coupling if any member of the subfamily scored LogRAi ≥ -1 and negative coupling if all of the members scored LogRAi < -1 (Figure 3A-B). ROC analysis gives AUC = 0.78 (Figure S4A) when considering high-confidence known coupling data and suggested a threshold of LogRAi ≥ -1.0 for defining true couplings.   The score associated to this interaction has a LogRAi ≥ -1.0.
  Evidence (PMID 35302493; Homo sapiens, HEK-293A cell; Subtype(s): Gi1; Source: Bouvier, Lambert; Cell line: HEK293T (Bouvier); HEK293 (Lambert); % of 1' G protein subtype (GproteinDb merged): 98%): This study describes the development and validation of a genetically encoded ebBRET-based biosensor platform allowing live-cell mapping of GPCR-G protein coupling preferences covering 12 heterotrimeric G proteins. Profiling of 100 therapeutically relevant human GPCRs resulted in 1500 pathway-specific concentration-response curves and revealed a great diversity of coupling profiles ranging from exquisite selectivity to broad promiscuity.In our dataset, which is the first using unmodified GPCRs and Gα proteins (except for Gs), 29% of the receptors coupled to only one family, whereas others displayed more promiscuity by coupling to 2, 3, or 4 families (36%, 25%, and 10%, respectively).
  Evidence (PMID 31142646; Homo sapiens, HEK-293A cell; Subtype(s): Gi1; Source: Lambert; Cell line: HEK293 (Lambert); % of 1' G protein subtype (GproteinDb merged): 23%): Here, we directly assess coupling between 14 representative GPCRs and 16 Gα subunits, including one wild-type Gα subunit from each of the four families and 12 chimeras with exchanged C termini. We use a sensitive bioluminescence resonance energy transfer (BRET) assay that provides control over both ligand and nucleotide binding, and allows direct comparison across G protein families. We find that the Gs- and Gq-coupled receptors we studied are relatively promiscuous and always couple to some extent to Gi1 heterotrimers. In contrast, Gi-coupled receptors are more selective. Our results with Gα subunit chimeras show that the Gα C terminus is important for coupling selectivity, but no more so than the Gα subunit core.
- CHRM5 (Muscarinic acetylcholine receptor M5) up-regulates the activity of GNAI1 by binding.
  Evidence (PMID 31160049; Homo sapiens, HEK-293A cell; GPCR-Ga dataset): Here we systematically quantified ligand-induced interactions between 148 GPCRs and all 11 unique G alpha subunit C-termini. For each receptor, we probed chimeric G alpha subunit activation via a transforming growth factor-alpha (TGF alpha) shedding response in HEK293 cells lacking endogenous Gq/11- and G12/13- signaling.   We defined positive coupling if any member of the subfamily scored LogRAi ≥ -1 and negative coupling if all of the members scored LogRAi < -1 (Figure 3A-B). ROC analysis gives AUC = 0.78 (Figure S4A) when considering high-confidence known coupling data and suggested a threshold of LogRAi ≥ -1.0 for defining true couplings.   The score associated to this interaction has a LogRAi ≥ -1.0.
- CNR1 (Cannabinoid receptor 1) up-regulates the activity of GNAI1 by binding.
  Evidence (PMID 35302493; Homo sapiens, HEK-293A cell; Subtype(s): Gi1; Source: Bouvier, Lambert; Cell line: HEK293T (Bouvier); HEK293 (Lambert); % of 1' G protein subtype (GproteinDb merged): 100%): This study describes the development and validation of a genetically encoded ebBRET-based biosensor platform allowing live-cell mapping of GPCR-G protein coupling preferences covering 12 heterotrimeric G proteins. Profiling of 100 therapeutically relevant human GPCRs resulted in 1500 pathway-specific concentration-response curves and revealed a great diversity of coupling profiles ranging from exquisite selectivity to broad promiscuity.In our dataset, which is the first using unmodified GPCRs and Gα proteins (except for Gs), 29% of the receptors coupled to only one family, whereas others displayed more promiscuity by coupling to 2, 3, or 4 families (36%, 25%, and 10%, respectively).
  Evidence (PMID 31160049; Homo sapiens, HEK-293A cell; GPCR-Ga dataset): Here we systematically quantified ligand-induced interactions between 148 GPCRs and all 11 unique G alpha subunit C-termini. For each receptor, we probed chimeric G alpha subunit activation via a transforming growth factor-alpha (TGF alpha) shedding response in HEK293 cells lacking endogenous Gq/11- and G12/13- signaling.   We defined positive coupling if any member of the subfamily scored LogRAi ≥ -1 and negative coupling if all of the members scored LogRAi < -1 (Figure 3A-B). ROC analysis gives AUC = 0.78 (Figure S4A) when considering high-confidence known coupling data and suggested a threshold of LogRAi ≥ -1.0 for defining true couplings.   The score associated to this interaction has a LogRAi ≥ -1.0.